Automatic matches of the figure's words to Homo sapiens gene names (unchecked): GRB2, PTEN, MTOR, EGFR, KIN, SON

Caption: Signaling pathway for epidermal growth factor receptor (EGFR). Akt = serine–threonine protein kinase B; Grb-2 = growth factor receptor–bound protein; K = EGFR kinase domain; MAPK = mitogen activated protein-kinase; MEK = mitogen-activated protein (MAP) kinase/Erk kinase; mTOR = mammalian target of rapamycin; P13K = phosphatidylinositol-3 kinase; PTEN = phosphatase and tensin homolog; RAF = protooncogene serine/threonine-protein kinase; RAS = rat sarcoma viral oncogene homolog; SOS = son of sevenless homolog; STAT = signal transduction and activation of transcription.
Paper: Roles of EGFR and KRAS Mutations in the Treatment Of Patients With Non–Small-Cell Lung Cancer. Corey J. Langer. P T. 2011 May;36(5):263-279. PMC3138369, F1
Pathway figure: Signaling pathway for epidermal growth factor receptor (EGFR)
